# Ammonium carbonate Drug Metabolism (SMP0130515, PW132183)

Organism: Homo sapiens
Category: Metabolite Pathway / Metabolic

## Summary
Ammonium carbonate is a drug that is not metabolized by the human body as determined by current research and biotransformer analysis. Ammonium carbonate passes through the liver and is then excreted from the body mainly through the kidney.

## Proteins
Solute carrier organic anion transporter family member 1B1 (SLCO1B1, Q9Y6L6)

## Compounds and other labels in the diagram
Ammonium; Carbonate; Liver

## References
PMID 29126136, PMID 10358072, PMID 10601278, PMID 10644574